Ligand: Pyruvic acid
Organism: Homo sapiens

Receptors in cell-cell communication lists:
- SLC16A1 (Monocarboxylate transporter 1): listed by MEBOCOST; metabolite transporter; PMID 31882442
- SLC16A11 (Monocarboxylate transporter 11): listed by MEBOCOST; metabolite transporter